Text mining of the figure suggests these Homo sapiens genes: MTOR, DEPTOR, EIF4E

Caption: The mTORC1 signaling and glycolysis pathways. mTORC1 controls the activity of several transcription factors (shown in red) that drive HIF-1α expression. Glucose enters the brain via GLUT1 and is converted via phosphofructokinase (PFK; shown in green); fructose enters cells via GLUT5 and is phosphorylated by ketohexokinase (KHK; shown in blue).
Paper: The mTORC1/eIF4E/HIF-1α Pathway Mediates Glycolysis to Support Brain Hypoxia Resistance in the Gansu Zokor, Eospalax cansus. Jinyan Lin, et al. Front Physiol. 2021;12:626240. PMC7940537, F1
Pathway figure: MTORC1 signaling and glycolysis pathways
